Enzyme: 3-hydroxy-9,10-secoandrosta-1,3,5(10)-triene-9,17-dione monooxygenase
EC 1.14.14.12
Class: Oxidoreductases > Acting on paired donors, with incorporation or reduction of molecular oxygen > With reduced flavin or flavoprotein as one donor, and incorporation of one atom of oxygen into the other donor
Systematic name: 3-hydroxy-9,10-secoandrosta-1,3,5(10)-triene-9,17-dione,FMNH2:oxygen oxidoreductase
Also called: HsaA

[Reaction]
* 3-hydroxy-9,10-secoandrosta-1,3,5(10)-triene-9,17-dione + FMNH2 + O2 = 3,4-dihydroxy-9,10-secoandrosta-1,3,5(10)-triene-9,17-dione + FMN + H2O

[Reactions in KEGG]
* 3-Hydroxy-9,10-secoandrosta-1,3,5(10)-triene-9,17-dione + Reduced FMN + Oxygen <=> 3,4-Dihydroxy-9,10-secoandrosta-1,3,5(10)-triene-9,17-dione + FMN + H2O (R09819)

[Substrates]
* 3-hydroxy-9,10-secoandrosta-1,3,5(10)-triene-9,17-dione; FMNH2; O2

[Products]
* 3,4-dihydroxy-9,10-secoandrosta-1,3,5(10)-triene-9,17-dione; FMN; H2O

[Pathways]
* Steroid degradation (map00984)
* Metabolic pathways (map01100)
* Microbial metabolism in diverse environments (map01120)

[Comment]
* This bacterial enzyme participates in the degradation of several steroids, including cholesterol and testosterone. It can use either FADH or FMNH2 as flavin cofactor. The enzyme forms a two-component system with a reductase (HsaB) that utilizes NADH to reduce the flavin, which is then transferred to the oxygenase subunit.

[Orthologs]
* 3-hydroxy-9,10-secoandrosta-1,3,5(10)-triene-9,17-dione monooxygenase (hsaA, K16047)

[History]
* EC 1.14.14.12 created 2011

[References]
* Dresen C et al. A flavin-dependent monooxygenase from Mycobacterium tuberculosis involved in cholesterol catabolism. J Biol Chem 285:22264-75 (2010) PMID:20448045
